Pathway figure: Mechanisms of the microbiota-gut-brain axis
Paper: The Gut Microbiota and Dysbiosis in Autism Spectrum Disorders. Heather K. Hughes, et al. Curr Neurol Neurosci Rep. ;18(11):81-81. PMC6855251, F1
Automatic matches of the figure's words to Homo sapiens gene names (unchecked): CRH, IDO1, TYRP1

Caption: Mechanisms of the microbiota-gut-brain axis. Possible mechanisms of the MGB-axis are being actively investigated and include neuroimmune pathways, neural communication through the vagus nerve, influence of metabolites produced by the microbiota, microbial-derived neurotransmitters, and the significant influence the microbiota have on tryptophan, kynurenine, and serotonin metabolism. Short-chain fatty acids (SCFA) can promote peripheral T regulatory (Treg) cell expansion as well as influence tight junction (TJ) proteins and intestinal barrier function. Microbiota regulate tryptophan (Trp) metabolites by degrading Trp to indole-derivatives or through kynurenine and serotonin pathways, such as increasing expression of tryptophan hydroxylase (Tph)1 in enterochromaffin (EC) cells. Dysbiosis can promote activation of immune cells, including macrophages that produce quinolinic acid (QA) through an alternative kynurenine pathway, a known excitotoxic N-methyl-D-aspartate (NMDA) receptor agonist. Activated immune cells also produce proinflammatory cytokines which can further disrupt microflora and impact intestinal barrier function. Neural communication can also occur through the vagus nerve via signaling from hormones and neurotransmitters release by gut endocrine cells and immune cells. Breech of the intestinal barrier would also allow direct pattern recognition sensing due to Toll-like receptor expression on afferent fibers
